Organism: Homo sapiens
Source: miRTarBase
Content: experimentally tested microRNA to target interactions; genes are those of the organism named

Weak evidence from HITS-CLIP, PMID 19536157 (12):
FPGS, PDE4A, KCNC3, TOM1, CDC42EP4, POC1A, LTB4R2, CHCHD4, VANGL2, VASN, MGAT5B, KLHDC4

Weak evidence from HITS-CLIP, PMID 23313552 (1):
SLCO3A1

Weak evidence from HITS-CLIP, PMID 23706177 (1):
NUP205

Weak evidence from HITS-CLIP, PMID 23824327 (8):
- AGTRAP (angiotensin II receptor associated protein)
- ISG20L2 (interferon stimulated exonuclease gene 20 like 2)
- LIPC (lipase C, hepatic type)
- VWA1 (von Willebrand factor A domain containing 1)
- TMEM239 (transmembrane protein 239)
- CYP27C1 (cytochrome P450 family 27 subfamily C member 1)
- LPCAT3 (lysophosphatidylcholine acyltransferase 3)
- RAD51 (RAD51 recombinase)

Weak evidence from HITS-CLIP, PMID 27418678 (2):
SNX24, ZC3H12D

Weak evidence from PAR-CLIP, PMID 20371350 (2):
- RGS19 (regulator of G protein signaling 19)
- SURF4 (surfeit 4)

Weak evidence from PAR-CLIP, PMID 21572407 (3):
HHLA1 GNB1 IVNS1ABP

Weak evidence from PAR-CLIP, PMID 22012620 (7):
- SLC8A3 (solute carrier family 8 member A3)
- BCL2L2 (BCL2 like 2)
- TWNK (twinkle mtDNA helicase)
- TMEM86A (transmembrane protein 86A)
- MEAK7 (MTOR associated protein MEAK7)
- TRMT9B (tRNA methyltransferase 9B (putative))
- NSUN7 (NOP2/Sun RNA methyltransferase family member 7)

Weak evidence from PAR-CLIP, PMID 22100165 (1):
- ALG8 (ALG8 alpha-1,3-glucosyltransferase)

Weak evidence from PAR-CLIP, PMID 22291592 (4):
DPY19L1 GRK6 TMEM151A TRAT1

Weak evidence from PAR-CLIP, PMID 23446348 (5):
- ANKRD62 (ankyrin repeat domain 62)
- CEP78 (centrosomal protein 78)
- KCTD12 (potassium channel tetramerization domain containing 12)
- IFT38 (intraflagellar transport 38)
- ZFP62 (ZFP62 zinc finger protein)

Weak evidence from PAR-CLIP, PMID 23592263 (15):
- ANK1 (ankyrin 1)
- BAZ2A (bromodomain adjacent to zinc finger domain 2A)
- CAD (carbamoyl-phosphate synthetase 2, aspartate transcarbamylase, and dihydroorotase)
- MTSS2 (MTSS I-BAR domain containing 2)
- PARS2 (prolyl-tRNA synthetase 2, mitochondrial)
- PPM1F (protein phosphatase, Mg2+/Mn2+ dependent 1F)
- PRRC2A (proline rich coiled-coil 2A)
- RETREG3 (reticulophagy regulator family member 3)
- RGL2 (ral guanine nucleotide dissociation stimulator like 2)
- RPS19 (ribosomal protein S19)
- SOX12 (SRY-box transcription factor 12)
- SYT2 (synaptotagmin 2)
- TMOD3 (tropomodulin 3)
- VAMP1 (vesicle associated membrane protein 1)
- YIPF2 (Yip1 domain family member 2)

Weak evidence from PAR-CLIP, PMID 24398324 (1):
- PFN1 (profilin 1)

Weak evidence from PAR-CLIP, PMID 26701625 (11):
COL1A1 GAS6 INTS3 LARP1 MAPK8IP3 NACC1 PLK1 TNPO2 TRIM67 TRMU ZMIZ1

Weak evidence from PAR-CLIP, PMID 27292025 (3):
- KCNIP3 (potassium voltage-gated channel interacting protein 3)
- MFAP5 (microfibril associated protein 5)
- NFIX (nuclear factor I X)

microRNA: hsa-miR-874-5p
